L-fucose degradation I (MetaCyc pathway; reactions matched in BKMS-react)

1. L-fucopyranose = L-fuculose
   enzyme: L-fucose isomerase (EC 5.3.1.25) [Escherichia coli K-12 fucI]; D-arabinose isomerase (EC 5.3.1.3) [Escherichia coli K-12 fucI]; L-arabinose isomerase (EC 5.3.1.4) [Escherichia coli K-12 araA; Bacillus subtilis subsp. subtilis str. 168 araA]
   note: natural substrates
   ids: KEGG R03163; MetaCyc FUCISOM-RXN; SABIO-RK 2993; BRENDA BR232
2. alpha-L-fucopyranose = beta-L-fucopyranose
   enzyme: no enzyme assigned; L-fucose mutarotase (EC 5.1.3.29) [Homo sapiens FUOM; Mus musculus Fuom; Escherichia coli K-12 fucU]
   note: natural substrates
   ids: MetaCyc RXN0-5298,TRANS-RXN-20; BRENDA BR50900
3. ATP + L-fuculose = ADP + L-fuculose 1-phosphate
   enzyme: L-fuculokinase (EC 2.7.1.51) [Escherichia coli K-12 fucK]
   note: natural substrates
   ids: KEGG R03241; MetaCyc FUCULOKIN-RXN; BRENDA BR47425
4. L-Fuculose 1-phosphate = glycerone phosphate + (S)-lactaldehyde
   enzyme: L-fuculose-phosphate aldolase (EC 4.1.2.17) [Escherichia coli K-12 fucA]
   note: natural substrates
   ids: KEGG R02262; MetaCyc FUCPALDOL-RXN; SABIO-RK 2229; BRENDA BR348
Gene names in square brackets are Swiss-Prot proteins with that EC number.